# Neurotransmitter degradation
Organism: Homo sapiens
Source: UniProt keyword, keyword

Members (7):
- ABAT, ACHE, COLQ, COMT, MAOA, PRIMA1, TOMT